# Src-dynamin-synapsin complex

Organism: Rattus norvegicus
Source: CORUM
Purification: anti bait coimmunoprecipitation
Reference: PMID 9539797

The SH3 domain of Src, but not that of the splice variant N-Src, bound to three proteins from mouse synaptosomes or PC12 cells: dynamin, synapsin Ia, and synapsin Ib. Src may play a regulatory role in membrane traffic events that are particularly critical in the neuron.

Subunits (3):
- Dnm1 (dynamin 1): Dynamin-1
- Syn1 (synapsin I): Synapsin-1 
- Src (SRC proto-oncogene, non-receptor tyrosine kinase): Proto-oncogene tyrosine-protein kinase Src

Functions: synaptic vesicle transport; synaptic vesicle exocytosis
